MNXR168691: C-phycocyanin alpha-cysteine-84 phycocyanobilin lyase

Reaction: phycocyanobilin-L-cysteinyl(84)-[C-phycocyanin alpha-subunit] = apo-L-cysteinyl(84)-[C-phycocyanin alpha-subunit] + (2R,3E)-phycocyanobilin
Not balanced or not checked.
Compounds:
- phycocyanobilin-L-cysteinyl(84)-[C-phycocyanin alpha-subunit] (MNXM1090281; rheaG:11251)
- apo-L-cysteinyl(84)-[C-phycocyanin alpha-subunit] (MNXM1090282; rheaG:11252)
- (2R,3E)-phycocyanobilin (MNXM1371522; chebi:85275), C33H36N4O6, charge -2, SMILES C/C=C1C(=C/C2=N/C(=C\C3=C(CCC(=O)[O-])C(C)=C(/C=C4\NC(=O)C(CC)=C4C)N3)C(CCC(=O)[O-])=C2C)/NC(=O)[C@@H]/1C
EC numbers: 4.4.1.32 (C-phycocyanin alpha-cysteine-84 phycocyanobilin lyase)

The same reaction in each source database:
- Rhea 45524: phycocyanobilin-L-cysteinyl(84)-[C-phycocyanin alpha-subunit] = apo-L-cysteinyl(84)-[C-phycocyanin alpha-subunit] + (2R,3E)-phycocyanobilin
